peginterferon alfa-2a
Rattus norvegicus, Comparative Toxicogenomics Database, MeSH C100416

Interactions in context:
- [peginterferon alfa-2a co-treated with Ribavirin co-treated with Danazol] results in decreased expression of IL10 mRNA (PMID 18007553)
- [peginterferon alfa-2a co-treated with Ribavirin] results in increased expression of IL10 mRNA (PMID 18007553)
- [peginterferon alfa-2a co-treated with Ribavirin co-treated with Danazol] results in decreased expression of IL6 mRNA (PMID 18007553)
- [peginterferon alfa-2a co-treated with Ribavirin co-treated with Danazol] results in decreased expression of TNF mRNA (PMID 18007553)
